MNXR204464: reaction in the MetaNetX namespace

Reaction: cobalt-dihydro-precorrin 6 + NADP(+) = cobalt-precorrin 6 + H(+) + NADPH
Mass and charge balanced.
Compounds:
- cobalt-dihydro-precorrin 6 (MNXM1582165; vmhM:codhpre6), C44H55CoN4O16, charge 1, SMILES C[C@@]1(CC(=O)O)C2=NC(=C1CCC(=O)O)C[C@]1(C)N=C(CC3=N[C@H]([C@H](CC(=O)O)[C@@]3(C)CCC(=O)O)[C@]3(C)[N-]C(=C2)[C@@H](CCC(=O)O)[C@]3(C)CC(=O)O)C(CCC(=O)O)=C1CC(=O)O.[Co+2]
- NADP(+) (MNXM5; chebi:58349), C21H25N7O17P3, charge -3, SMILES NC(=O)C1=CC=C[N+]([C@@H]2O[C@H](COP(=O)([O-])OP(=O)([O-])OC[C@H]3O[C@@H](N4C=NC5=C4N=CN=C5N)[C@H](OP(=O)([O-])[O-])[C@@H]3O)[C@@H](O)[C@H]2O)=C1
- cobalt-precorrin 6 (MNXM1582179; vmhM:copre6), C44H53CoN4O16, charge 1, SMILES C[C@]1(CCC(=O)O)C2=NC(=C1CC(=O)O)[C@]1(C)[N-]C(=CC3=NC(=C(CCC(=O)O)[C@]3(C)CC(=O)O)C[C@]3(C)N=C(C2)C(CCC(=O)O)=C3CC(=O)O)[C@@H](CCC(=O)O)[C@]1(C)CC(=O)O.[Co+2]
- H(+) (MNXM1; mnx:PROTON), H, charge 1, SMILES [H+]
- NADPH (MNXM738702; chebi:57783), C21H26N7O17P3, charge -4, SMILES NC(=O)C1=CN([C@@H]2O[C@H](COP(=O)([O-])OP(=O)([O-])OC[C@H]3O[C@@H](N4C=NC5=C4N=CN=C5N)[C@H](OP(=O)([O-])[O-])[C@@H]3O)[C@@H](O)[C@H]2O)C=CC1

The same reaction in each source database:
- VMH CPC6R: Nicotinamide adenine dinucleotide phosphate - reduced + h + cobalt-precorrin 6 => Nicotinamide adenine dinucleotide phosphate + cobalt-dihydro-precorrin 6
